Thapsigargin
Aves, Comparative Toxicogenomics Database, MeSH D019284

Thapsigargin results in increased expression of protein:
- ATP2A2 (PMID 7907587)

Interactions in context:
- ATP2A1 protein affects the susceptibility to Thapsigargin (PMID 7907587)
- ATP2A2 protein affects the susceptibility to Thapsigargin (PMID 7907587)
